mbtps2, membrane-bound transcription factor peptidase, site 2 (Danio rerio)

Lipid-related gene in the LIPID MAPS Proteome Database (LMP011592). Gene ID 334658. UniProt Q4V9P5.

Synonyms: s2p; wu:fb72d02; wu:fk47a09
GO function: metalloendopeptidase activity (IEA)
GO process: cartilage development (IMP); lipid metabolic process (IMP)
GO component: membrane (IEA)
Domains: Membrane-bound transcription factor site-2 protease; PDZ domain; Peptidase_M50